Organism: Homo sapiens
Type: enzyme
Location: Membrane; Multi-pass membrane protein (Potential)
General function: Involved in potassium channel activity
Specific function: pH-dependent, voltage-insensitive, background potassium channel protein. Rectification direction results from potassium ion concentration on either side of the membrane. Acts as an outward rectifier when external potassium concentration is low. When external potassium concentration is high, current is inward
Domains: Ion_trans_2 (PF07885)

## Associated metabolites
Doxapram (PMID 17227289, 7617294, 1667613); Trifluoroacetic acid (PMID 20519544, 20217349)

## Gene Ontology
Component: membrane; membrane part; intrinsic to membrane; integral to membrane; cell part
Function: transmembrane transporter activity; substrate-specific transmembrane transporter activity; ion transmembrane transporter activity; ion channel activity; cation channel activity; potassium channel activity; transporter activity
Process: establishment of localization; transport; potassium ion transport; monovalent inorganic cation transport; cation transport; ion transport

## References
PMID 9312005, PMID 10748056, PMID 10321245, PMID 11680614

Protein: Potassium channel subfamily K member 3 (gene KCNK3, UniProt O14649, HMDBP02035, locus 2p23); also called Acid-sensitive potassium channel protein TASK-1, TWIK-related acid-sensitive K(+) channel 1, Two pore K(+) channel KT3.1, Two pore potassium channel KT3.1